EC 2.7.4.6: nucleoside-diphosphate kinase (BRENDA) (part 13 of 14)
Reaction: ATP + nucleoside diphosphate = ADP + nucleoside triphosphate

Application:
- drug development the enzyme is a potential target to develop therapeutic approaches to overcome multiresistance of the bacterium against antibiotics; Acinetobacter baumannii [Hu 2015]
- medicine (NME1 expression is associated with reduced overall and event-free survival of neuroblastoma patients and with the strongest associations of any of the NME family member genes. NME1 expression is also higher in tumors with MYCN oncogene amplification and in tumors from patients with stage 4 disease. Isoforms NME1/NMe2 and multiple phosphorylated His-containing proteins are found in all tested neuroblastoma cell lines and in xenograft neuroblastoma tumors. NME1 expression is asssociated with neuroblastoma cell migration and differentiation); Homo sapiens [Adam 2020]
- medicine (crystallization data of mutant S120G identified in aggressive neuroblastomas, no significant changes between wild-type and mutant even in the surroundings of the catalytic His residue, suggesting that the mutation might affect an other protein property than enzyme activity); Homo sapiens [Giraud 2006]
- medicine (kinetic parameters of nucleotide analogues for use as anti-HIV nucleosides); Homo sapiens [Bourdais 1996]
- medicine (low affinity of enzyme for L-dideoxynucleoside triphosphates, implications for antiviral therapies and treatment of AIDS); Dictyostelium discoideum [Kreimeyer 2001]
- medicine (no effect of diabetes on enzymic activity); Rattus norvegicus [Kowluru 1998]

Names used:
- enzyme is able to specifically interact with proteins encoded by the bacteriophage T4; Escherichia coli [Shen 2004]
- the enzyme belongs to the nucleoside diphosphate kinase family; Homo sapiens, Arabidopsis thaliana, Pisum sativum [Morin-Leisk 2008, Hammargren 2007b]
- the enzyme belongs to the nucleoside diphosphate kinase gene family; Arabidopsis thaliana [Hammargren 2008]
- AfNDK; Aspergillus fumigatus [Hu 2019]
- Afu5g03490; Aspergillus fumigatus [Nguyen 2020]
- ASNDK; Pseudoalteromonas sp. [Yonezawa 2015]
- At4g09320; Arabidopsis thaliana [Luzarowski 2017, Dorion 2018]
- At4g11010; Arabidopsis thaliana [Luzarowski 2017]
- At5g63310; Arabidopsis thaliana [Luzarowski 2017]
- HsNDK; Halobacterium salinarum [Ishibashi 2004]
- mitochondrial nucleoside diphosphate kinase; Rattus norvegicus [Lipskaya 2008]
- MJ1265 (locus name); Methanocaldococcus jannaschii [Min 2000]
- NDK; Homo sapiens, Halobacterium salinarum, Pseudomonas sp., Halomonas sp., Bacillus anthracis, Halomonas sp. #593, Leishmania amazonensis, Leishmania major, Plasmodium falciparum, Haloarcula sinaiiensis, Haloarcula quadrata, Acanthamoeba polyphaga Mimivirus, Chromohalobacter salexigens, Mycolicibacterium smegmatis, Mycobacterium tuberculosis, Penaeus vannamei, Acinetobacter baumannii, Pseudomonas aeruginosa, Aspergillus fumigatus [Fischbach 2003, Ishibashi 2007, Yonezawa 2007, Misra 2007, Tokunaga 2008a, Kolli 2008, Tonoli 2009, Kandeel 2009, Yamamura 2009, Jeudy 2009, Misra 2009, Ishibashi 2012, Tokunaga 2010, Ishibashi 2011, Kandeel 2010, Arumugam 2012, Sun 2010, Conery 2010, Arai 2012, Lopez-Zavala 2014, Sikarwar 2013, Kim 2014, Tokunaga 2014, Sun 2013, Hu 2015]
- NDK; further papers [Nguyen 2020, Liu 2017]
- NDK B; Gillichthys mirabilis, Merluccius merluccius, Merluccius capensis, Merluccius senegalensis, Merluccius polli, Merluccius paradoxus, Merluccius hubbsi, Merluccius gayi, Merluccius australis polylepis, Merluccius australis australis, Merluccius productus, Merluccius bilinearis, Macruronus novaezelandiae [Carrera 2007]
- NDK-1; Neurospora crassa, Mayetiola destructor [Wang 2007, Wang 2018]
- NDKB; Rattus norvegicus, Homo sapiens [Baughman 2008, Borthwick 2016]
- NDP kinase; Methanocaldococcus jannaschii, Pyrobaculum aerophilum [Min 2000, Pédelacq 2005]
- NDP kinase A; Homo sapiens [Mocan 2007]
- NDP kinase alpha; Rattus norvegicus [Orlov 2007]
- NDP kinase beta; Rattus norvegicus [Orlov 2007]
- NDPK; Nicotiana tabacum, Pisum sativum, Azumapecten farreri, Homo sapiens, Pseudomonas fluorescens, Trypanosoma cruzi strain CL Brener, Arabidopsis thaliana, Escherichia coli, Rattus norvegicus, Mus musculus, Ovis aries, Plasmodium falciparum, Mycobacterium tuberculosis, Trypanosoma cruzi, Drosophila melanogaster, Pseudomonas aeruginosa, Burkholderia thailandensis, Neisseria gonorrhoeae, Acinetobacter baumannii, Halomonas sp. 593, Vibrio cholerae, Campylobacter jejuni subsp. jejuni, Helicobacter pylori [Valenti 2007, Hammargren 2007a, Shi 2008, Morin-Leisk 2008, Rumjahn 2007, Mailloux 2008, Miranda 2008a, Wieland 2007, Hammargren 2007b, Hammargren 2008, Johansson 2008, Moynie 2007b, Lipskaya 2009, Treharne 2009, Kandeel 2010, Georgescauld 2013, Pereira 2014, Qian 2014, Lim 2020]
- NDPK B; Rattus norvegicus [Hippe 2007]
- NDPK I; Brassica rapa subsp. oleifera [Shin 2004]
- NDPK II; Brassica rapa subsp. oleifera [Shin 2004]
- NDPK III; Brassica rapa subsp. oleifera [Shin 2004]
- NDPK IIpn (isoform); Avena sativa [Hetmann 2009]
- NDPK In (isoform); Avena sativa [Hetmann 2009]
- NDPK-B; Homo sapiens, Mus musculus [Borthwick 2016, Gross 2017]
- NDPK-C; Dictyostelium discoideum [Annesley 2011]
- NDPK-D; Rattus norvegicus, Homo sapiens, Mus musculus [Tokarska-Schlattner 2008, Lacombe 2018]
- NDPK-D (isoform); Homo sapiens [Francois-Moutal 2013]
- NDPK-D (mitochondrial isoform of nucleoside diphosphate kinase); Homo sapiens [Schlattner 2009]
- NDPK-In; Avena sativa [Hetmann 2016]
- NDPK1; Trypanosoma cruzi, Arabidopsis thaliana [Miranda 2008b, Luzarowski 2017, Dorion 2018]
- NDPK1 (isozyme); Oryza sativa [Kihara 2011]
- NDPK2; Pisum sativum, Arabidopsis thaliana, Trypanosoma cruzi, Oryza sativa Japonica Group [Sharma 2007, Shen 2008, Tang 2008, Miranda 2008b, Miranda 2011, Zhou 2017, Luzarowski 2017]
- NDPK2 (isoform); Pisum sativum [Haque 2010]
- NDPK2 (isozyme); Oryza sativa [Kihara 2011]
- NDPK3; Arabidopsis thaliana [Luzarowski 2017]
- NDPK3 (isoform); Pisum sativum [Haque 2010]
- NDPK3 (isozyme); Oryza sativa [Kihara 2011]
- NDPK3a; Arabidopsis thaliana [Hammargren 2008]
- NDPKA; Homo sapiens [Mocan 2007]
- NDPKB; Rattus norvegicus, Homo sapiens [Wieland 2007]
- NM23; Mus musculus, Homo sapiens, Ovis aries [Treharne 2009, Adam 2020]
- NM23 metastasis suppressor (exhibits Ndk activity); Homo sapiens [Fischbach 2003]
- Nm23-H1; Homo sapiens [Mocan 2007, Conery 2010]
- NM23-H2; Homo sapiens [Borthwick 2016]
- NM23-H4; Homo sapiens, Mus musculus [Tokarska-Schlattner 2008, Lacombe 2018]
- NME1; Homo sapiens [Adam 2020]
- NME2; Homo sapiens [Borthwick 2016]
- NME4; Xenopus laevis, Homo sapiens, Mus musculus [Lacombe 2018]
- nucleoside diphosphate kinase; Nicotiana tabacum, Pisum sativum, Halobacterium salinarum, Pseudomonas sp., Halomonas sp., Bacillus anthracis, Azumapecten farreri, Homo sapiens, Arabidopsis thaliana, Trypanosoma cruzi strain CL Brener, Halomonas sp. #593, Leishmania amazonensis, Escherichia coli, Avena sativa, Rattus norvegicus, Plasmodium falciparum, Haloarcula sinaiiensis, Haloarcula quadrata, Acanthamoeba polyphaga Mimivirus, Mus musculus, Ovis aries, Oryza sativa, Chromohalobacter salexigens, Trypanosoma cruzi, Mycolicibacterium smegmatis, Mycobacterium tuberculosis, Penaeus vannamei, Pseudomonas aeruginosa, Acinetobacter baumannii, Drosophila melanogaster, Pseudoalteromonas sp. [Valenti 2007, Hammargren 2007a, Ishibashi 2007, Yonezawa 2007, Misra 2007, Shi 2008, Morin-Leisk 2008, Shen 2008, Rumjahn 2007, Miranda 2008a, Tokunaga 2008a, Kolli 2008, Wieland 2007, Hammargren 2007b, Hammargren 2008, Johansson 2008, Moynie 2007b, Hetmann 2009, Lipskaya 2009, Schlattner 2009, Kandeel 2009, Yamamura 2009, Jeudy 2009, Treharne 2009, Misra 2009]
- nucleoside diphosphate kinase; further papers [Ishibashi 2012, Francois-Moutal 2013, Kihara 2011, Tokunaga 2010, Ishibashi 2011, Kandeel 2010, Miranda 2011, Arumugam 2012, Haque 2010, Sun 2010, Georgescauld 2013, Conery 2010, Arai 2012, Ishibashi 2013, Lopez-Zavala 2014, Pereira 2014, Kim 2014, Tokunaga 2014, Sun 2013, Hu 2015, Qian 2014, Yonezawa 2015]
- nucleoside diphosphate kinase 1; Brassica rapa subsp. oleifera, Trypanosoma cruzi, Arabidopsis thaliana [Shin 2004, Miranda 2008b, Reigada 2020, Dorion 2018]
- nucleoside diphosphate kinase 2; Brassica rapa subsp. oleifera, Pisum sativum, Arabidopsis thaliana, Trypanosoma cruzi, Oryza sativa Japonica Group [Shin 2004, Sharma 2007, Tang 2008, Miranda 2008b, Zhou 2017]
- nucleoside diphosphate kinase 3; Brassica rapa subsp. oleifera [Shin 2004]
- nucleoside diphosphate kinase 3a; Arabidopsis thaliana [Hammargren 2008]
- nucleoside diphosphate kinase A; Homo sapiens [Mocan 2007]
- nucleoside diphosphate kinase B; Rattus norvegicus, Gillichthys mirabilis, Merluccius merluccius, Merluccius capensis, Merluccius senegalensis, Merluccius polli, Merluccius paradoxus, Merluccius hubbsi, Merluccius gayi, Merluccius australis polylepis, Merluccius australis australis, Merluccius productus, Merluccius bilinearis, Macruronus novaezelandiae, Homo sapiens, Leishmania major, Mus musculus [Hippe 2007, Baughman 2008, Carrera 2007, Wieland 2007, Tonoli 2009, Borthwick 2016, Gross 2017]
- nucleoside diphosphate kinase C; Dictyostelium discoideum [Annesley 2011]
- nucleoside diphosphate kinase D; Rattus norvegicus, Homo sapiens [Tokarska-Schlattner 2008]
- nucleoside diphosphate kinase-1; Neurospora crassa [Wang 2007]
- nucleoside diphosphate kinase-2; Arabidopsis thaliana [Shen 2008]
- nucleoside diphosphate kinases alpha; Rattus norvegicus [Orlov 2007]
- nucleoside diphosphate kinases beta; Rattus norvegicus [Orlov 2007]
- nucleoside diphosphate phosphotransferase; Plasmodium falciparum [Kandeel 2009, Kandeel 2010]
- nucleotide diphosphate kinase; Pseudomonas fluorescens [Mailloux 2008]
- ORF454; white spot syndrome virus [Guevara-Hernandez 2015]
- Os12g36194; Oryza sativa Japonica Group [Zhou 2017]
- OsNDPK2; Oryza sativa [Ye 2016]
- SwoH; Aspergillus fumigatus [Hu 2019]
- TcNDPK1; Trypanosoma cruzi [Pereira 2014, Reigada 2020]
- TcNDPK3; Trypanosoma cruzi [Los Milagros Camara 2017]
- WSL12; Oryza sativa [Ye 2016]
- YSS2 protein; Oryza sativa Japonica Group [Zhou 2017]

References:
[Bourdais 1996] Bourdais, J.; Biondi, R.; Sarfati, S.; Guerreiro, C.; Lascu, I.; Janin, J.; Veron, M. Cellular phosphorylation of anti-HIV nucleosides. Role of nucleoside diphosphate kinase (1996), J. Biol. Chem., 271, 7887-7890.
[Kowluru 1998] Kowluru, A.; Kowluru, R.A. Subcellular localization and characterization of nucleoside diphosphate kinase in rat retina: effect of diabetes (1998), Biosci. Rep., 18, 187-198.
[Kreimeyer 2001] Kreimeyer, A.; Schneider, B.; Sarfati, R.; Faraj, A.; Sommadossi, J.P.; Veron, M.; Deville-Bonne, D. NDP kinase reactivity towards 3TC nucleotides (2001), Antiviral Res., 50, 147-156.
[Shen 2004] Shen, R.; Olcott, M.C.; Kim, J.; Rajagopal, I.; Mathews, C.K. Escherichia coli nucleoside diphosphate kinase interactions with T4 phage proteins of deoxyribonucleotide synthesis and possible regulatory functions (2004), J. Biol. Chem., 279, 32225-32232.
[Fischbach 2003] Fischbach, M.A.; Settleman, J. Specific biochemical inactivation of oncogenic Ras proteins by nucleoside diphosphate kinase (2003), Cancer Res., 63, 4089-4094.
[Shin 2004] Shin, D.H.; In, J.G.; Lim, Y.P.; Hasunuma, K.; Choi, K.S. Molecular cloning and characterization of nucleoside diphosphate (NDP) kinases from Chinese cabbage (Brassica campestris) (2004), Mol. Cells, 17, 86-94.
[Valenti 2007] Valenti, D.; Vacca, R.A.; de Pinto, M.C.; De Gara, L.; Marra, E.; Passarella, S. In the early phase of programmed cell death in Tobacco Bright Yellow 2 cells the mitochondrial adenine nucleotide translocator, adenylate kinase and nucleoside diphosphate kinase are impaired in a reactive oxygen species-dependent manner (2007), Biochim. Biophys. Acta, 1767, 66-78.
[Hippe 2007] Hippe, H.J.; Luedde, M.; Lutz, S.; Koehler, H.; Eschenhagen, T.; Frey, N.; Katus, H.A.; Wieland, T.; Niroomand, F. Regulation of cardiac cAMP synthesis and contractility by nucleoside diphosphate kinase B/G protein beta gamma dimer complexes (2007), Circ. Res., 100, 1191-1199.
[Hammargren 2007a] Hammargren, J.; Salinas, T.; Marechal-Drouard, L.; Knorpp, C. The pea mitochondrial nucleoside diphosphate kinase cleaves DNA and RNA (2007), FEBS Lett., 581, 3507-3511.
[Ishibashi 2007] Ishibashi, M.; Tatsuda, S.; Izutsu, K.; Kumeda, K.; Arakawa, T.; Tokunaga, M. A single Gly114Arg mutation stabilizes the hexameric subunit assembly and changes the substrate specificity of halo-archaeal nucleoside diphosphate kinase (2007), FEBS Lett., 581, 4073-4079.
[Yonezawa 2007] Yonezawa, Y.; Izutsu, K.; Tokunaga, H.; Maeda, H.; Arakawa, T.; Tokunaga, M. Dimeric structure of nucleoside diphosphate kinase from moderately halophilic bacterium: contrast to the tetrameric Pseudomonas counterpart (2007), FEMS Microbiol. Lett., 268, 52-58.
[Giraud 2006] Giraud, M.F.; Georgescauld, F.; Lascu, I.; Dautant, A. Crystal structures of S120G mutant and wild type of human nucleoside diphosphate kinase A in complex with ADP (2006), J. Bioenerg. Biomembr., 38, 261-264.
[Sharma 2007] Sharma, R.; Soll, J.; Boelter, B. Import and localisation of nucleoside diphosphate kinase 2 in chloroplasts (2007), J. Plant Res., 120, 451-456.
[Misra 2007] Misra, G.; Aggarwal, A.; Mittal, S.; Singh, Y.; Ramachandran, R. Purification, crystallization and preliminary structural analysis of nucleoside diphosphate kinase from Bacillus anthracis (2007), Acta Crystallogr. Sect. F, 63, 1084-1086.
[Mocan 2007] Mocan, I.; Georgescauld, F.; Gonin, P.; Thoraval, D.; Cervoni, L.; Giartosio, A.; Dabernat-Arnaud, S.; Crouzet, M.; Lacombe, M.; Lascu, I. Protein phosphorylation corrects the folding defect of the neuroblastoma (S120G) mutant of human nucleoside diphosphate kinase A/Nm23-H1 (2007), Biochem. J., 403, 149-156.
[Orlov 2007] Orlov, N.I.a.; Ishijima, Y.; Orlov, D.N.; Orlova, T.G.; Burstein, E.A.; Kimura, N. Investigation of chimerical and tagged forms of recombinant rat nucleoside diphosphate kinases alpha and beta. Interaction with rhodopsin-transducin complex and thermal stability (2007), Biochemistry (Moscow), 72, 835-842.
[Lipskaya 2008] Lipskaya, T.Y.; Voinova, V.V. Mitochondrial nucleoside diphosphate kinase: mode of interaction with the outer mitochondrial membrane and proportion of catalytic activity functionally coupled to oxidative phosphorylation (2008), Biochemistry (Moscow), 73, 321-331.
[Shi 2008] Shi, X.Z.; Zhao, X.F.; Wang, J.X. Molecular cloning and analysis of function of nucleoside diphosphate kinase (NDPK) from the scallop Chlamys farreri (2008), Biochemistry (Moscow), 73, 686-692.
[Morin-Leisk 2008] Morin-Leisk, J.; Lee, T.H. Nucleotide-dependent self-assembly of nucleoside diphosphate kinase (NDPK) in vitro (2008), Biochim. Biophys. Acta, 1784, 2045-2051.
[Shen 2008] Shen, Y.; Han, Y.J.; Kim, J.I.; Song, P.S. Arabidopsis nucleoside diphosphate kinase-2 as a plant GTPase activating protein (2008), BMB Rep., 41, 645-650.
[Rumjahn 2007] Rumjahn, S.M.; Javed, M.A.; Wong, N.; Law, W.E.; Buxton, I.L. Purinergic regulation of angiogenesis by human breast carcinoma-secreted nucleoside diphosphate kinase (2007), Br. J. Cancer, 97, 1372-1380.
[Mailloux 2008] Mailloux, R.J.; Darwich, R.; Lemire, J.; Appanna, V. The monitoring of nucleotide diphosphate kinase activity by blue native polyacrylamide gel electrophoresis (2008), Electrophoresis, 29, 1484-1489.
[Baughman 2008] Baughman, C.; Morin-Leisk, J.; Lee, T. Nucleoside diphosphate kinase B (NDKB) scaffolds endoplasmic reticulum membranes in vitro (2008), Exp. Cell Res., 314, 2702-2714.
[Miranda 2008a] Miranda, M.R.; Canepa, G.E.; Bouvier, L.A.; Pereira, C.A. Trypanosoma cruzi: multiple nucleoside diphosphate kinase isoforms in a single cell (2008), Exp. Parasitol., 120, 103-107.
[Tokunaga 2008a] Tokunaga, H.; Ishibashi, M.; Arisaka, F.; Arai, S.; Kuroki, R.; Arakawa, T.; Tokunaga, M. Residue 134 determines the dimer-tetramer assembly of nucleoside diphosphate kinase from moderately halophilic bacteria (2008), FEBS Lett., 582, 1049-1054.
[Tokarska-Schlattner 2008] Tokarska-Schlattner, M.; Boissan, M.; Munier, A.; Borot, C.; Mailleau, C.; Speer, O.; Schlattner, U.; Lacombe, M.L. The nucleoside diphosphate kinase D (NM23-H4) binds the inner mitochondrial membrane with high affinity to cardiolipin and couples nucleotide transfer with respiration (2008), J. Biol. Chem., 283, 26198-26207.
[Carrera 2007] Carrera, M.; Canas, B.; Pineiro, C.; Vazquez, J.; Gallardo, J.M. De novo mass spectrometry sequencing and characterization of species-specific peptides from nucleoside diphosphate kinase B for the classification of commercial fish species belonging to the family Merlucciidae (2007), J. Proteome Res., 6, 3070-3080.
[Kolli 2008] Kolli, B.K.; Kostal, J.; Zaborina, O.; Chakrabarty, A.M.; Chang, K.P. Leishmania-released nucleoside diphosphate kinase prevents ATP-mediated cytolysis of macrophages (2008), Mol. Biochem. Parasitol., 158, 163-175.
[Wang 2007] Wang, N.; Yoshida, Y.; Hasunuma, K. Catalase-1 (CAT-1) and nucleoside diphosphate kinase-1 (NDK-1) play an important role in protecting conidial viability under light stress in Neurospora crassa (2007), Mol. Genet. Genomics, 278, 235-242.
[Wieland 2007] Wieland, T. Interaction of nucleoside diphosphate kinase B with heterotrimeric G protein betagamma dimers: consequences on G protein activation and stability (2007), Naunyn Schmiedebergs Arch. Pharmacol., 374, 373-383.
[Hammargren 2007b] Hammargren, J.; Sundstroem, J.; Johansson, M.; Bergman, P.; Knorpp, C. On the phylogeny, expression and targeting of plant nucleoside diphosphate kinases (2007), Physiol. Plant., 129, 79-89.
[Hammargren 2008] Hammargren, J.; Rosenquist, S.; Jansson, C.; Knorpp, C. A novel connection between nucleotide and carbohydrate metabolism in mitochondria: sugar regulation of the Arabidopsis nucleoside diphosphate kinase 3a gene (2008), Plant Cell Rep., 27, 529-534.
[Johansson 2008] Johansson, M.; Hammargren, J.; Uppsaell, E.; MacKenzie, A.; Knorpp, C. The activities of nucleoside diphosphate kinase and adenylate kinase are influenced by their interaction (2008), Plant Sci., 174, 192-199.
[Moynie 2007b] Moynie, L.; Giraud, M.; Georgescauld, F.; Lascu, I.; Dautant, A. The structure of the Escherichia coli nucleoside diphosphate kinase reveals a new quaternary architecture for this enzyme family (2007), Proteins, 67, 755-765.
[Tang 2008] Tang, L.; Kim, M.D.; Yang, K.S.; Kwon, S.Y.; Kim, S.H.; Kim, J.S.; Yun, D.J.; Kwak, S.S.; Lee, H.S. Enhanced tolerance of transgenic potato plants overexpressing nucleoside diphosphate kinase 2 against multiple environmental stresses (2008), Transgenic Res., 17, 705-715.
[Hetmann 2009] Hetmann, A.; Kowalczyk, S. Nucleoside diphosphate kinase isoforms regulated by phytochrome A isolated from oat coleoptiles (2009), Acta Biochim. Pol., 56, 143-153.
[Tonoli 2009] Tonoli, C.C.; Vieira, P.S.; Ward, R.J.; Arni, R.K.; de Oliveira, A.H.; Murakami, M.T. Production, purification, crystallization and preliminary X-ray diffraction studies of the nucleoside diphosphate kinase b from Leishmania major (2009), Acta Crystallogr. Sect. F, 65, 1116-1119.
[Lipskaya 2009] Lipskaya, T.Y.; Voinova, V.V. Reversibility of nucleoside diphosphate kinase solubilization from the surface of the outer mitochondrial membrane (2009), Biochemistry, 74, 578-587.
[Schlattner 2009] Schlattner, U.; Tokarska-Schlattner, M.; Ramirez, S.; Brueckner, A.; Kay, L.; Polge, C.; Epand, R.F.; Lee, R.M.; Lacombe, M.L.; Epand, R.M. Mitochondrial kinases and their molecular interaction with cardiolipin (2009), Biochim. Biophys. Acta, 1788, 2032-2047.
[Kandeel 2009] Kandeel, M.; Miyamoto, T.; Kitade, Y. Bioinformatics, enzymologic properties, and comprehensive tracking of Plasmodium falciparum nucleoside diphosphate kinase (2009), Biol. Pharm. Bull., 32, 1321-1327.
[Yamamura 2009] Yamamura, A.; Ichimura, T.; Kamekura, M.; Mizuki, T.; Usami, R.; Makino, T.; Ohtsuka, J.; Miyazono, K.; Okai, M.; Nagata, K.; Tanokura, M. Molecular mechanism of distinct salt-dependent enzyme activity of two halophilic nucleoside diphosphate kinases (2009), Biophys. J., 96, 4692-4700.
[Jeudy 2009] Jeudy, S.; Lartigue, A.; Claverie, J.M.; Abergel, C. Dissecting the unique nucleotide specificity of mimivirus nucleoside diphosphate kinase (2009), J. Virol., 83, 7142-7150.
[Treharne 2009] Treharne, K.J.; Best, O.G.; Mehta, A. The phosphorylation status of membrane-bound nucleoside diphosphate kinase in epithelia and the role of AMP (2009), Mol. Cell. Biochem., 329, 107-114.
[Miranda 2008b] Miranda, M.R.; Canepa, G.E.; Bouvier, L.A.; Pereira, C.A. Trypanosoma cruzi nucleoside diphosphate kinase 1 (TcNDPK1) has a broad nuclease activity (2008), Parasitology, 135, 1661-1666.
[Misra 2009] Misra, G.; Aggarwal, A.; Dube, D.; Zaman, M.S.; Singh, Y.; Ramachandran, R. Crystal structure of the Bacillus anthracis nucleoside diphosphate kinase and its characterization reveals an enzyme adapted to perform under stress conditions (2009), Proteins, 76, 496-506.
[Ishibashi 2012] Ishibashi, M.; Uchino, M.; Arai, S.; Kuroki, R.; Arakawa, T.; Tokunaga, M. Reduction of salt-requirement of halophilic nucleoside diphosphate kinase by engineering S-S bond (2012), Arch. Biochem. Biophys., 525, 47-52.
[Francois-Moutal 2013] Francois-Moutal, L.; Maniti, O.; Marcillat, O.; Granjon, T. New insights into lipid-nucleoside diphosphate kinase-D interaction mechanism: protein structural changes and membrane reorganisation (2013), Biochim. Biophys. Acta, 1828, 906-915.
[Kihara 2011] Kihara, A.; Saburi, W.; Wakuta, S.; Kim, M.H.; Hamada, S.; Ito, H.; Imai, R.; Matsui, H. Physiological and biochemical characterization of three nucleoside diphosphate kinase isozymes from rice (Oryza sativa L.) (2011), Biosci. Biotechnol. Biochem., 75, 1740-1745.
[Tokunaga 2010] Tokunaga, H.; Izutsu, K.; Arai, S.; Yonezawa, Y.; Kuroki, R.; Arakawa, T.; Tokunaga, M. Dimer-tetramer assembly of nucleoside diphosphate kinase from moderately halophilic bacterium Chromohalobacter salexigens DSM3043: Both residues 134 and 136 are critical for the tetramer assembly (2010), Enzyme Microb. Technol., 46, 129-135.
[Ishibashi 2011] Ishibashi, M.; Ida, K.; Tatsuda, S.; Arakawa, T.; Tokunaga, M. Interaction of hexa-His tag with acidic amino acids results in facilitated refolding of halophilic nucleoside diphosphate kinase (2011), Int. J. Biol. Macromol., 49, 778-783.
[Kandeel 2010] Kandeel, M.; Kitade, Y. Substrate specificity and nucleotides binding properties of NM23H2/nucleoside diphosphate kinase homolog from Plasmodium falciparum (2010), J. Bioenerg. Biomembr., 42, 361-369.
[Miranda 2011] Miranda, M.R.; Camara, M.d.e..L.; Bouvier, L.A.; Pereira, C.A. TcNDPK2, a Trypanosoma cruzi microtubule-associated nucleoside diphosphate kinase (2011), Mol. Biochem. Parasitol., 177, 152-155.
[Arumugam 2012] Arumugam, M.; Ajitkumar, P. Histidine 117 in the His-Gly-Ser-Asp motif is required for the biochemical activities of nucleoside diphosphate kinase of Mycobacterium smegmatis (2012), Open Biochem. J., 6, 71-77.
[Haque 2010] Haque, M.E.; Yoshida, Y.; Hasunuma, K. ROS resistance in Pisum sativum cv. Alaska: the involvement of nucleoside diphosphate kinase in oxidative stress responses via the regulation of antioxidants (2010), Planta, 232, 367-382.
[Sun 2010] Sun, J.; Wang, X.; Lau, A.; Liao, T.Y.; Bucci, C.; Hmama, Z. Mycobacterial nucleoside diphosphate kinase blocks phagosome maturation in murine RAW 264.7 macrophages (2010), PLoS ONE, 5, e8769.
[Annesley 2011] Annesley, S.J.; Bago, R.; Bosnar, M.H.; Filic, V.; Marinovi?, M.; Weber, I.; Mehta, A.; Fisher, P.R. Dictyostelium discoideum nucleoside diphosphate kinase C plays a negative regulatory role in phagocytosis, macropinocytosis and exocytosis (2011), PLoS ONE, 6, e26024.
[Georgescauld 2013] Georgescauld, F.; Moynie, L.; Habersetzer, J.; Cervoni, L.; Mocan, I.; Borza, T.; Harris, P.; Dautant, A.; Lascu, I. Intersubunit ionic interactions stabilize the nucleoside diphosphate kinase of Mycobacterium tuberculosis (2013), PLoS ONE, 8, e57867.
[Conery 2010] Conery, A.R.; Sever, S.; Harlow, E. Nucleoside diphosphate kinase Nm23-H1 regulates chromosomal stability by activating the GTPase dynamin during cytokinesis (2010), Proc. Natl. Acad. Sci. USA, 107, 15461-15466.
[Arai 2012] Arai, S.; Yonezawa, Y.; Okazaki, N.; Matsumoto, F.; Tamada, T.; Tokunaga, H.; Ishibashi, M.; Blaber, M.; Tokunaga, M.; Kuroki, R. A structural mechanism for dimeric to tetrameric oligomer conversion in Halomonas sp. nucleoside diphosphate kinase (2012), Protein Sci., 21, 498-510.
[Min 2000] Min, K.; Song, H.K.; Chang, C.; Lee, J.Y.; Eom, S.H.; Kim, K.K.; Yu, Y.G.; Suh, S.W. Nucleoside diphosphate kinase from the hyperthermophilic archaeon Methanococcus jannaschii: overexpression, crystallization and preliminary X-ray crystallographic analysis (2000), Acta Crystallogr. Sect. D, 56, 1485-1487.
[Ishibashi 2013] Ishibashi, M.; Hayashi, T.; Yoshida, C.; Tokunaga, M. Increase of salt dependence of halophilic nucleoside diphosphate kinase caused by a single amino acid substitution (2013), Extremophiles, 17, 585-591.
[Ishibashi 2004] Ishibashi, M.; Arakawa, T.; Tokunaga, M. Facilitated folding and subunit assembly in Escherichia coli and in vitro of nucleoside diphosphate kinase from extremely halophilic archaeon conferred by amino-terminal extension containing hexa-His-tag (2004), FEBS Lett., 570, 87-92.
[Pédelacq 2005] Pédelacq, J.D.; Waldo, G.S.; Cabantous, S.; Liong, E.C.; Terwilliger, T.C. Structural and functional features of an NDP kinase from the hyperthermophile crenarchaeon Pyrobaculum aerophilum (2005), Protein Sci., 14, 2562-2573.
[Lopez-Zavala 2014] Lopez-Zavala, A.A.; Quintero-Reyes, I.E.; Carrasco-Miranda, J.S.; Stojanoff, V.; Weichsel, A.; Rudino-Pinera, E.; Sotelo-Mundo, R.R. Structure of nucleoside diphosphate kinase from pacific shrimp (Litopenaeus vannamei) in binary complexes with purine and pyrimidine nucleoside diphosphates (2014), Acta Crystallogr. Sect. F, 70, 1150-1154.
[Sikarwar 2013] Sikarwar, J.; Kaushik, S.; Sinha, M.; Kaur, P.; Sharma, S.; Singh, T.P. Cloning, expression, and purification of nucleoside diphosphate kinase from Acinetobacter baumannii (2013), Enzyme Res., 2013, 597028.
[Pereira 2014] Pereira, C.A.; Reigada, C.; Saye, M.; Digirolamo, F.A.; Miranda, M.R. Cytosolic Trypanosoma cruzi nucleoside diphosphate kinase generates large granules that depend on its quaternary structure (2014), Exp. Parasitol., 142, 43-50.
[Kim 2014] Kim, Y.J.; Lee, J.H.; Lee, Y.; Jia, J.; Paek, S.H.; Kim, H.B.; Jin, S.; Ha, U.H. Nucleoside diphosphate kinase and flagellin from Pseudomonas aeruginosa induce interleukin 1 expression via the Akt/NF-kappaB signaling pathways (2014), Infect. Immun., 82, 3252-3260.
[Tokunaga 2014] Tokunaga, H.; Arakawa, T.; Tokunaga, M. Cys139Ser mutation in dimeric nucleoside diphosphate kinase generates catalytically competent monomer (2014), Int. J. Biol. Macromol., 66, 66-73.
[Guevara-Hernandez 2015] Guevara-Hernandez, E.; Arvizu-Flores, A.A.; Lugo-Sanchez, M.E.; Velazquez-Contreras, E.F.; Castillo-Yanez, F.J.; Brieba, L.G.; Sotelo-Mundo, R.R. A novel viral thymidylate kinase with dual kinase activity (2015), J. Bioenerg. Biomembr., 47, 431-440.
[Borthwick 2016] Borthwick, L.A.; Kerbiriou, M.; Taylor, C.J.; Cozza, G.; Lascu, I.; Postel, E.H.; Cassidy, D.; Trouve, P.; Mehta, A.; Robson, L.; Muimo, R. Role of interaction and nucleoside diphosphate kinase B in regulation of the cystic fibrosis transmembrane conductance regulator function by cAMP-dependent protein kinase A (2016), PLoS ONE, 11, e0149097.
[Sun 2013] Sun, J.; Singh, V.; Lau, A.; Stokes, R.W.; Obregon-Henao, A.; Orme, I.M.; Wong, D.; Av-Gay, Y.; Hmama, Z. Mycobacterium tuberculosis nucleoside diphosphate kinase inactivates small GTPases leading to evasion of innate immunity (2013), PLoS Pathog., 9, e1003499.
[Hu 2015] Hu, Y.; Feng, F.; Liu, Y. Structural and functional characterization of Acinetobacter baumannii nucleoside diphosphate kinase (2015), Prog. Biochem. Biophys., 42, 260-267.
[Qian 2014] Qian, L.; Liu, X. Purification, characterization and structure of nucleoside diphosphate kinase from Drosophila melanogaster (2014), Protein Expr. Purif., 103, 48-55.
[Yonezawa 2015] Yonezawa, Y.; Nagayama, A.; Tokunaga, H.; Ishibashi, M.; Arai, S.; Kuroki, R.; Watanabe, K.; Arakawa, T.; Tokunaga, M. Nucleoside diphosphate kinase from psychrophilic Pseudoalteromonas sp. AS-131 isolated from antarctic ocean (2015), Protein J., 34, 275-283.
[Hu 2019] Hu, Y.; Jia, X.; Lu, Z.; Han, L. Characterization of crystal structure and key residues of Aspergillus fumigatus nucleoside diphosphate kinase (2019), Biochem. Biophys. Res. Commun., 511, 148-153 .
[Hetmann 2016] Hetmann, A.; Wujak, M.; Kowalczyk, S. Protein transphosphorylation during the mutual interaction between phytochrome A and a nuclear isoform of nucleoside diphosphate kinase is regulated by red light (2016), Biochemistry (Moscow), 81, 1153-1162.
[Nguyen 2020] Nguyen, S.; Jovcevski, B.; Pukala, T.L.; Bruning, J.B. Nucleoside selectivity of Aspergillus fumigatus nucleoside-diphosphate kinase (2020), FEBS J., 288, 2398-2417 .
[Los Milagros Camara 2017] Los Milagros Camara, M.; Bouvier, L.; Reigada, C.; Digirolamo, F.A.; Saye, M.; Pereira, C.A. A novel stage-specific glycosomal nucleoside diphosphate kinase from Trypanosoma cruzi (2017), Folia Parasitol., 64, 0006 .
[Zhou 2017] Zhou, K.; Xia, J.; Wang, Y.; Ma, T.; Li, Z. A young seedling Stripe2 phenotype in rice is caused by mutation of a chloroplast-localized nucleoside diphosphate kinase 2 required for chloroplast biogenesis (2017), Genet. Mol. Biol., 40, 630-642 .
[Wang 2018] Wang, Z.; Ge, J.Q.; Chen, H.; Cheng, X.; Yang, Y.; Li, J.; Whitworth, R.J.; Chen, M.S. An insect nucleoside diphosphate kinase (NDK) functions as an effector protein in wheat - Hessian fly interactions (2018), Insect Biochem. Mol. Biol., 100, 30-38 .
[Lim 2020] Lim, S.; Park, B.; Kim, D.; Park, S.; Yang, J.; Jung, J.; Lee, J.; Lee, J. Cloning and functional characterization of dihydroflavonol 4-reductase gene involved in anthocyanin biosynthesis of chrysanthemum (2020), Int. J. Mol. Sci., 21, 1-17 .
[Adam 2020] Adam, K.; Lesperance, J.; Hunter, T.; Zage, P. The potential functional roles of NME1 histidine kinase activity in neuroblastoma pathogenesis (2020), Int. J. Mol. Sci., 21, 3319 .
[Gross 2017] Gross, S.; Devraj, K.; Feng, Y.; Macas, J.; Liebner, S.; Wieland, T. Nucleoside diphosphate kinase B regulates angiogenic responses in the endothelium via caveolae formation and c-Src-mediated caveolin-1 phosphorylation (2017), J. Cereb. Blood Flow Metab., 37, 2471-2484 .
[Luzarowski 2017] Luzarowski, M.; Kosmacz, M.; Sokolowska, E.; Jasinska, W.; Willmitzer, L.; Veyel, D.; Skirycz, A. Affinity purification with metabolomic and proteomic analysis unravels diverse roles of nucleoside diphosphate kinases (2017), J. Exp. Bot., 68, 3487-3499 .
[Lacombe 2018] Lacombe, M.L.; Tokarska-Schlattner, M.; Boissan, M.; Schlattner, U. The mitochondrial nucleoside diphosphate kinase (NDPK-D/NME4), a moonlighting protein for cell homeostasis (2018), Lab. Invest., 98, 582-588 .
[Reigada 2020] Reigada, C.; Saye, M.; Girolamo, F.D.; Valera-Vera, E.A.; Pereira, C.A.; Miranda, M.R. Role of Trypanosoma cruzi nucleoside diphosphate kinase 1 in DNA damage responses (2020), Mem. Inst. Oswaldo Cruz, 115, e200019 .
[Ye 2016] Ye, W.; Hu, S.; Wu, L.; Ge, C.; Cui, Y.; Chen, P.; Wang, X.; Xu, J.; Ren, D.; Dong, G.; Qian, Q.; Guo, L. White stripe leaf 12 (WSL12), encoding a nucleoside diphosphate kinase 2 (OsNDPK2), regulates chloroplast development and abiotic stress response in rice (Oryza sativa L.) (2016), Mol. Breed., 36, 57 .
[Dorion 2018] Dorion, S.; Rivoal, J. Plant nucleoside diphosphate kinase 1 A housekeeping enzyme with moonlighting activity (2018), Plant Signal. Behav., 13, e1475804 .
[Liu 2017] Liu, P.F.; Liu, Q.H.; Wu, Y.; Huang, J. Increased nucleoside diphosphate kinase activity induces white spot syndrome virus infection in Litopenaeus vannamei (2017), PLoS ONE, 12, e0175741 .